MNXR158525: Very-Long-Chain 3-Oxoacyl Coenzyme A Synthase

Reaction: malonyl-CoA + (11Z,14Z)-eicosadienoyl-CoA = 3-hydroxydocosanoyl-CoA + CO2 + CoA
Not balanced or not checked.
Compounds:
- malonyl-CoA (MNXM1106093; chebi:57384), C24H33N7O19P3S, charge -5, SMILES CC(C)(COP(=O)([O-])OP(=O)([O-])OC[C@H]1O[C@@H](N2C=NC3=C2N=CN=C3N)[C@H](O)[C@@H]1OP(=O)([O-])[O-])[C@@H](O)C(=O)NCCC(=O)NCCSC(=O)CC(=O)[O-]
- (11Z,14Z)-eicosadienoyl-CoA (MNXM1371294; chebi:76410), C41H66N7O17P3S, charge -4, SMILES CCCCC/C=C\C/C=C\CCCCCCCCCC(=O)SCCNC(=O)CCNC(=O)[C@H](O)C(C)(C)COP(=O)([O-])OP(=O)([O-])OC[C@H]1O[C@@H](N2C=NC3=C2N=CN=C3N)[C@H](O)[C@@H]1OP(=O)([O-])[O-]
- 3-hydroxydocosanoyl-CoA (MNXM1363770; chebi:71456), C43H74N7O18P3S, charge -4, SMILES CCCCCCCCCCCCCCCCCCCC(O)CC(=O)SCCNC(=O)CCNC(=O)[C@H](O)C(C)(C)COP(=O)([O-])OP(=O)([O-])OC[C@H]1O[C@@H](N2C=NC3=C2N=CN=C3N)[C@H](O)[C@@H]1OP(=O)([O-])[O-]
- CO2 (MNXM13; chebi:16526), CO2, charge 0, SMILES O=C=O
- CoA (MNXM727276; chebi:57287), C21H32N7O16P3S, charge -4, SMILES CC(C)(COP(=O)([O-])OP(=O)([O-])OC[C@H]1O[C@@H](N2C=NC3=C2N=CN=C3N)[C@H](O)[C@@H]1OP(=O)([O-])[O-])[C@@H](O)C(=O)NCCC(=O)NCCS

The same reaction in each source database:
- BiGG HMR_2433 (Very-Long-Chain 3-Oxoacyl Coenzyme A Synthase): CO2 CO2 + Coenzyme A + 3-Oxodocasa-Cis,Cis-13,16-Dienoyl Coenzyme A = H+ + Malonyl CoA C24H33N7O19P3S + Cis,cis-11,14-eicosadienoyl-CoA
